# uncharacterized protein
KEGG ortholog K06939
